Organism: Vibrio parahaemolyticus serotype O3:K6 (strain RIMD 2210633)

Member: Glycerol-3-phosphate dehydrogenase [NAD(P)+], gene gpsA (VP2832), UniProt Q87KZ2, EC 1.1.1.94
  dihydroxyacetone phosphate + NADH + H(+) => sn-glycerol 3-phosphate + NAD(+) [RHEA:11092]
  dihydroxyacetone phosphate + NADPH + H(+) => sn-glycerol 3-phosphate + NADP(+) [RHEA:11096]
  Location: Cytoplasm
  Function: Catalyzes the reduction of the glycolytic intermediate dihydroxyacetone phosphate (DHAP) to sn-glycerol 3-phosphate (G3P), the key precursor for phospholipid synthesis.
  Evidence for the pathway: by sequence model

Pathway: glycerophospholipid metabolism (membrane lipid metabolism) in Vibrio parahaemolyticus serotype O3:K6 (strain RIMD 2210633).
